5,6,7,8-tetrahydromethanopterin biosynthesis in Methanocorpusculum labreanum (strain ATCC 43576 / DSM 4855 / Z)

Class: Cofactor biosynthesis

Member: GTP cyclohydrolase MptA, gene mptA (Mlab_0018), UniProt A2SPE0, EC 3.5.4.39
  GTP + H2O = 7,8-dihydroneopterin 2',3'-cyclic phosphate + formate + diphosphate + H(+) [RHEA:25860]
  Cofactors: Fe(2+)
  Function: Converts GTP to 7,8-dihydro-D-neopterin 2',3'-cyclic phosphate, the first intermediate in the biosynthesis of coenzyme methanopterin.
  Evidence for the pathway: by sequence model
